Text mining of the figure suggests these Homo sapiens genes: WDTC1, XDH

Caption: Heterologous expression of xylose metabolic pathways in yeast. Xylose can be metabolized by xylose reductase (XR) and xylitol dehydrogenase (XDH) (Pathway 1), or by xylose isomerase (XI) (Pathway 2) to yield xylulose. Phosphorylation of xylulose by xylulose kinase (XKS) yields xylulose-5-P, which can enter pentose phosphate pathway (PPP).
Paper: Metabolic engineering of yeasts by heterologous enzyme production for degradation of cellulose and hemicellulose from biomass: a perspective. William Kricka, et al. Front Microbiol. 2014;5:174. PMC4001029, Figure 2
Pathway figure: Heterologous expression of xylose metabolic pathways in yeast
